hsa-miR-3064-3p
Mus musculus, miRTarBase

Content: experimentally tested microRNA to target interactions; genes are those of the organism named

Weak evidence from HITS-CLIP聽, PMID 24038734 (1):
Hmox1
